# D-arabinan exo alpha-(1,3)/(1,5)-arabinofuranosidase (non-reducing end)
KEGG ortholog K27494
Symbol: exoMA1
EC: 3.2.1.225
